Automatic matches of the figure's words to Homo sapiens gene names (unchecked): SLC3A2, SLC7A11, HMGCR, LOX, KLHL27

Caption: Role of GPx4 in the ferroptosis regulatory pathway: (a) GPx4 catalytic cycle representation. Under the reduction of lipid hydroperoxides (PLOOH) into their respective alcohols (PLOH), catalyzed by GPx4, GPx4 selenol (GPx4-SeH) is oxidized into selenic acid (GPx4-SeOH). Selenic acid is reduced to its active form, selenol, by a two-step reaction with GSH: The first GSH reacts with selenic acid to form a selenium–glutathione intermediate (GPx4-Se-SG), which is reduced by the second GSH to selenol. (b) Regulation of ferroptosis by GPx4. The conversion of polyunsaturated fatty acids (PUFAs) of phospholipids to peroxide PUFAs represents the initiation step to drive ferroptotic cell death. The phospholipid hydroperoxides (PE-OOH) are formed via non-enzymatic and enzymatic lipid peroxidation. The increased cytosolic labile iron pool (LIP) activates Fenton reactions and generates •OH radicals, which initiate non-enzymatic lipid peroxidation with the formation of PE-OOH, and their levels can be raised by 15-lipoxygenase (LOX) activity. GPx4 catalyzes the reduction of toxic PE-OOH into nontoxic alcohol, ultimately inhibiting ferroptosis. The amino acid antiporter system xc- (composed of SLC3A2 and SLC7A11 subunits) mediates the exchange of intracellular glutamate and extracellular cystine, which is converted into cysteine, contributing to GSH synthesis. Inhibition of the key enzyme of GSH synthesis—γGCL (buthionine sulfoximine, BSO)—and SLC7A11 (erastin, sulfasalazine, sorafenib) leads to the activation of ferroptosis through GSH depletion. A selenocysteine residue is added to the catalytic center of GPx4 with the use of isopentenyl pyrophosphate (IPP), leading to GPx4 activation and ferroptosis inhibition. IPP is generated via the mevalonate pathway: acetyl-CoA is converted to 3-hydroxy-3-methylglutaryl-CoA (HMG-CoA). HMG-CoA is reduced by 3-hydroxy-3-methylglutaryl-CoA reductase (HMGCR) to mevalonate, which, in turn, is converted to IPP. IPP also generates coenzymeQ10 (ubiquinone, CoQ10), which is reduced to ubiquinol by ferroptosis-suppressor-protein 1 (FSP1), blocking lipid peroxidation. The ferroptotic inducer FIN56 works through a dual mechanism of depleting GPX4 protein and CoQ10 levels
Paper: Glutathione-Dependent Pathways in Cancer Cells. Elena Kalinina, et al. Int J Mol Sci. 2024 Aug;25(15). PMC11312684, F2
Pathway figure: GPx4 in the ferroptosis regulatory pathway: (a) GPx4 catalytic cycle representation
